Diterpenes
Aedes aegypti, Comparative Toxicogenomics Database, MeSH D004224

Interactions in context:
- Diterpenes inhibits the reaction [pyriproxyfen promotes the reaction [MET protein binds to CYC protein]] (PMID 25624480)
